Relations of Homo sapiens SPTLC2 in HumanCyc, through Pathway Commons
Pathway Commons derived these pairs by rule from the database's reactions. Any PMIDs belong to those reactions, and may not test the pair.

SPTLC2 catalyses a step that follows the step catalysed by ACSBG1 [PMID 9363775]; ACSBG2 [PMID 9363775]; ACSL1 [PMID 1531127, 9363775, 10548543]; CBS [PMID 9363775, 19531479]; PSPH [PMID 9188776, 9363775, 9573387, 10722674, 12213811, 17023427 and 10 more]; PTDSS2 [PMID 9363775, 19014349]; SHMT1 [PMID 8505317, 8611185, 9038835, 9363775]; SHMT2 [PMID 8999870, 9363775]; SLC1A4 [PMID 9363775, 14530974]; SLC27A2 [PMID 9363775, 10198260]; SLC38A5 [PMID 9363775, 12845534]; SLC6A18 [PMID 9363775, 19478081]; VPS29 [PMID 9363775, 16737443].
SPTLC2 catalyses a step that precedes the step catalysed by AACS [PMID 7061490, 9363775, 10722674, 10843999, 12623130, 17023427 and 12 more]; ABHD14B [PMID 9363775, 31478652]; ACAA1 [PMID 6766863, 9363775, 11330072]; ACAA2 [PMID 9363775, 18371312]; ACAT1 [PMID 5725512, 9363775, 17371050]; ACAT2 [PMID 9363775, 15733928]; ACLY [PMID 1371749, 2295639, 9363775, 10722674, 17023427, 17331073 and 16 more]; ACSBG1 [PMID 9363775, 10722674, 10954726, 12975357, 16371355, 17023427 and 10 more]; ACSBG2 [PMID 9363775, 10722674, 10954726, 12975357, 16371355, 16868315 and 12 more]; ACSF3 [PMID 9363775, 21846720]; ACSL1 [PMID 1531127, 9363775, 10548543, 10722674, 15292367, 17023427 and 12 more]; ACSL3 [PMID 1531127, 9363775, 10548543, 10722674, 11889465, 12525535 and 16 more]; ACSL6 [PMID 9363775, 10548543, 10722674, 15655248, 17023427, 17331073 and 11 more]; ACSM1 [PMID 9363775, 10434065, 11470804]; ACSM3 [PMID 9363775]; ACSM4 [PMID 9363775]; ACSM5 [PMID 9363775]; ACSM6 [PMID 9363775]; ACSS1 [PMID 9363775]; ACSS2 [PMID 9363775, 10722674, 10843999, 12623130, 17023427, 17331073 and 9 more]; ACSS3 [PMID 9363775]; ALDH1B1 [PMID 9363775]; ALDH3A1 [PMID 6884990, 9363775, 12810727]; ALDH3B1 [PMID 6884990, 9363775, 12810727]; ALDH3B2 [PMID 6884990, 9363775, 12810727].
SPTLC2 catalyses a step that precedes the step catalysed by ALDH6A1 [PMID 1527093, 9363775, 10947204]; BCKDHA [PMID 2365818, 3718468, 9363775, 9621512]; BCKDHB [PMID 2365818, 3718468, 9363775, 9621512]; CPT1A [PMID 44, 3955080, 7551818, 7977144, 8214594, 8491807 and 30 more]; CPT1B [PMID 44, 3955080, 7551818, 7977144, 8214594, 8491807 and 30 more]; CPT1C [PMID 44, 3955080, 7551818, 7977144, 8214594, 8491807 and 29 more]; CPT2 [PMID 44, 1528846, 3955080, 7551818, 7977144, 8214594 and 30 more]; DBT [PMID 2365818, 3718468, 9363775, 9621512]; DHTKD1 [PMID 9363775, 23141293]; DLD [PMID 2365818, 3718468, 9363775, 9621512]; HADHB [PMID 7639525, 9363775]; SCP2 [PMID 9363775, 10706581]; SLC27A2 [PMID 9363775, 10198260, 10479480, 10722674, 10749848, 11591435 and 18 more]; SLC27A4 [PMID 9, 2009, 9363775, 10518211, 12856180, 15653672 and 5 more]; SLC27A5 [PMID 9363775, 10479480, 10722674, 10749848, 11980911, 16357361 and 14 more].